SMPD3 (Homo sapiens): relations recorded in PhosphoSitePlus

SMPD3 has its phosphorylation controlled by PRKAA1 [PMID 23312004, 36261549].